Fga: innate immunity interactions
Curated in InnateDB. Organism: Mus musculus.

Fcna interacts with Fga (physical association). far western blotting, PMID 20375621
Fga interacts with Mbl2 (physical association). far western blotting, PMID 20375621
Mbl1 interacts with Fga (physical association). far western blotting, PMID 20375621